Relations of Homo sapiens FAT1 in Comparative Toxicogenomics Database, through Pathway Commons
Pathway Commons computed the links between genes from records about chemicals. Many just mean that two genes share a chemical or a treatment in the cited papers.

FAT1 has its expression controlled by INS [PMID 28628672]; TGFB1 [PMID 30165855].
FAT1 is affected by (-)-epigallocatechin 3-gallate [PMID 22079256]; 17beta-estradiol [PMID 21185374, 23019147, 30165855, 31614463, 32145629]; 2,3,7,8-tetrachlorodibenzodioxine [PMID 20106945, 21215274, 21570461, 21632981, 22298810, 33387578 and 2 more]; 3-isobutyl-1-methyl-7H-xanthine [PMID 28628672]; Arsenic Trioxide [PMID 25555879]; L-ascorbic acid [PMID 25555879]; Lactic Acid [PMID 30851411]; N(alpha)-methyl-L-tryptophan [PMID 31054353]; NS-398 [PMID 11494140]; Nicotine [PMID 16949557]; Securinine [PMID 32662633]; acrolein [PMID 32699268]; aflatoxin B1 [PMID 27153756, 33354967]; all-trans-retinoic acid [PMID 15498508, 23724009]; alpha-pinene [PMID 32699268]; aristolochic acid A [PMID 33212167]; atrazine [PMID 18585445]; benzo[a]pyrene [PMID 20106945, 21632981, 26001963]; bisphenol A [PMID 28628672, 29275510, 30816183, 31601247, 32370801, 32528016 and 1 more]; bisphenol F [PMID 28628672, 31601247]; cadmium dichloride [PMID 12634122]; caffeine [PMID 35688186]; chloropicrin [PMID 26352163, 28476498]; chromium(6+) [PMID 30690063]; copper(II) sulfate [PMID 19549813].
FAT1 is affected by cyclosporin A [PMID 20106945, 27989131]; dexamethasone [PMID 28628672]; dichromium trioxide [PMID 12634122]; dicrotophos [PMID 28302478]; doxorubicin [PMID 29803840]; fulvestrant [PMID 31601247]; indometacin [PMID 28628672]; ivermectin [PMID 32959892]; lead diacetate [PMID 12634122]; ozone [PMID 32699268]; paracetamol [PMID 21420995]; perfluorooctane-1-sulfonic acid [PMID 25812627]; perfluorooctanoic acid [PMID 25812627]; potassium chromate [PMID 22079256, 22714537]; quercetin [PMID 19207037]; rotenone [PMID 29955902]; sodium arsenite [PMID 12634122]; tamibarotene [PMID 15498508]; temozolomide [PMID 31758290]; valproic acid [PMID 23179753, 29154799, 29427782]; volatile organic compound [PMID 32699268].